# SGCB mutation
KEGG variant 6443v1, Homo sapiens
Type: Loss of function
Gene: SGCB  sarcoglycan beta

Variations:
  mutations; OmimVar: 600900

Networks:
  Cytoskeleton in muscle cells (nt06539)

Diseases:
  Limb-girdle muscular dystrophy (H00593)

References:
  Trabelsi M et al. Revised spectrum of mutations in sarcoglycanopathies. Eur J Hum Genet 16:793-803 (2008) PMID:18285821
